Automatic matches of the figure's words to Homo sapiens gene names (unchecked): TCO, RPE, PC, TPR

Caption: Schematic presentation of chloroplast proteins affected in executer mutants and WT plants after light treatment compared to WT plants under normal or growth light conditions, as shown in Table 3. Arrows indicate increased or decreased abundance compared to WTNL. An asterisk indicates that the protein is not differentially expressed in WTHL; 1protein is not differentially expressed in ex1NL, 2protein is not differentially expressed in ex2NL; 3multi-expression pattern. Abbreviations: ALA, 5-aminolevulinic acid; ATPα, ATPβ and ATPγ, ATPase alpha, beta and gamma subunits, respectively; CA1, carbonic anhydrase 1; CP29B’, chloroplast ribonucleoprotein 29kDa; CP31A, 31 kDA RNA-binding protein; CPN60α and CPN60β, chaperonin 60 alpha and beta subunits, respectively; CSP41A and CSP41B, chloroplast stem-loop binding protein of 41kDa A and B subunits, respectively; Cytb6f, cytochrome b6f complex; FBA1 and FBA2, ructose-bisphosphate aldolase subunits 1 and 2, respectively; Fd, ferredoxin; FNR2, ferredoxin-NADP(+)-oxidoreductase 2; GAPB, glyceraldehyde 3-phosphate dehydrogenase B subunit; Glu, glutamate; Gln, glutamine; GlyK, D-glycerate 3-kinase; GS2, glutamine synthetase-2; GSA2, glutamate-1-semialdehyde 2 1-aminomutase); PC, plastocyanin; PGK, phosphoglycerate kinase; PQH2, plastoquinol; PRK, phosphoribulokinase; PsbO and PsbP, photosystem II subunits O and P, respectively; PSI, photosystem I; PSII, photosystem II; PSRP-2, plastid-specific ribosomal protein 2; RCA, rubisco activase; RPE, ribulose-phosphate-3-epimerase; RPI, ribose 5-phosphate isomerase; TKL, transketolase; TL19, thylakoid lumen 19kDa; 2-OG, 2-oxoglutarate.
Paper: An Arabidopsis soluble chloroplast proteomic analysis reveals the participation of the Executer pathway in response to increased light conditions. Estefanía Uberegui, et al. J Exp Bot. 2015 Apr;66(7):2067-2077. PMC4378640, F4
Pathway figure: Schematic presentation of chloroplast proteins affected in executer mutants and WT plants after light treatment compared to WT plants under normal or growth light conditions, as shown in Table 3
